Type: synthetic organic, approved drug

Targets:
- ALK receptor tyrosine kinase [ALK] (inhibitor, inhibition; pIC50 9.3; human; PMID 27908881)
- AXL receptor tyrosine kinase [AXL] (inhibitor, inhibition; pIC50 9.1; human; PMID 27908881)
- c-ros oncogene 1, receptor tyrosine kinase [ROS1] (inhibitor, inhibition; pIC50 8.8; human; PMID 27908881)
- fms related receptor tyrosine kinase 3 [FLT3] (inhibitor, inhibition; pIC50 9.5; human; PMID 27908881)
- leukocyte receptor tyrosine kinase [LTK] (inhibitor, inhibition; pIC50 9.7; human; PMID 27908881)
- MER proto-oncogene, tyrosine kinase [MERTK] (inhibitor, inhibition; pIC50 8.5; human; PMID 27908881)
- neurotrophic receptor tyrosine kinase 1 [NTRK1] (inhibitor, inhibition; pIC50 9.0; human; PMID 27908881)
- ret proto-oncogene [RET] (inhibitor, inhibition; pIC50 8.8; human; PMID 27908881)

Ligand: gilteritinib